N-demethyllincomycin-S-cysteine conjugate (cpd46859) in ModelSEED biochemistry

formula C19H36N3O8S, charge 1, mass 466.569; SMILES CCC[C@H]1C[NH2+][C@H](C(=O)N[C@@H]([C@H]2O[C@H](SC[C@H]([NH3+])C(=O)[O-])[C@H](O)[C@@H](O)[C@H]2O)[C@@H](C)O)C1; InChIKey BJZOQNUWORIJTI-NBKBVJNDSA-O

MetaCyc CPD-22837

Formed in:
- H2O + N-demethyllincomycin mercapturate <=> Acetate + N-demethyllincomycin-S-cysteine conjugate (rxn58704)
Consumed in:
- S-Adenosyl-L-methionine + N-demethyllincomycin-S-cysteine conjugate <=> S-Adenosyl-homocysteine + H+ + lincomycin-S-cysteine conjugate (rxn58465)